MNXR134322: L-2-Amino-4-chloropent-4-enoate chloride-lyase (deaminating)

Reaction: (2E)-2-hydroxypenta-2,4-dienoate + NH4(+) = L-2-amino-4-chloropent-4-enoate + H2O
Not balanced or not checked.
EC numbers: 4.5.1.4 (L-2-amino-4-chloropent-4-enoate dehydrochlorinase)

The same reaction in each source database:
- ModelSEED rxn01897 (L-2-Amino-4-chloropent-4-enoate chloride-lyase (deaminating)): H2O + L-2-Amino-4-chloropent-4-enoate = NH3 + H+ + Oxopent-4-enoate
